MNXR154274: Acyl-CoA: diacylglycerol acyltransferase (16:1(9Z)/20:5(5Z,8Z,11Z,14Z,17Z)/16:1(9Z))

Reaction: 1,2-Diacyl-sn-glycerol(16:1(9Z)/20:5(5Z,8Z,11Z,14Z,17Z)) (MNXM1091529) + (9Z)-hexadecenoyl-CoA (MNXM1364251) = Triacylglycerol (16:1(9Z)/20:5(5Z,8Z,11Z,14Z,17Z)/16:1(9Z)) (MNXM1094203) + CoA (MNXM727276)
Not balanced or not checked.

The same reaction in each source database:
- BiGG ACOADAGAT_HDE_EPA_HDE_c (Acyl-CoA: diacylglycerol acyltransferase (16:1(9Z)/20:5(5Z,8Z,11Z,14Z,17Z)/16:1(9Z))): Coenzyme A + Triacylglycerol (16:1(9Z)/20:5(5Z,8Z,11Z,14Z,17Z)/16:1(9Z)) = Hexadecenoyl-CoA (n-C16:1CoA) + 1,2-Diacyl-sn-glycerol(16:1(9Z)/20:5(5Z,8Z,11Z,14Z,17Z))
